Isopentenyl diphosphate biosynthesis via DXP pathway in Yersinia pestis

Class: Isoprenoid biosynthesis

Sub-pathway: isopentenyl diphosphate from 1-deoxy-D-xylulose 5-phosphate
Step 1 of 6: 1-deoxy-D-xylulose 5-phosphate reductoisomerase, gene dxr (YPO1048), UniProt Q8ZH62, EC 1.1.1.267
  1-deoxy-D-xylulose 5-phosphate + NADPH + H(+) => 2-C-methyl-D-erythritol 4-phosphate + NADP(+) [RHEA:13717]
  Cofactors: Mg(2+), Mn(2+)
  Function: Catalyzes the NADPH-dependent rearrangement and reduction of 1-deoxy-D-xylulose-5-phosphate (DXP) to 2-C-methyl-D-erythritol 4-phosphate (MEP).
  Evidence for the pathway: by sequence model
Step 2 of 6: 2-C-methyl-D-erythritol 4-phosphate cytidylyltransferase, gene ispD (YPO3361), UniProt Q8ZBP6, EC 2.7.7.60
  2-C-methyl-D-erythritol 4-phosphate + CTP + H(+) = 4-CDP-2-C-methyl-D-erythritol + diphosphate [RHEA:13429]
  Function: Catalyzes the formation of 4-diphosphocytidyl-2-C-methyl-D-erythritol from CTP and 2-C-methyl-D-erythritol 4-phosphate (MEP).
  Evidence for the pathway: by sequence model
Step 3 of 6: 4-diphosphocytidyl-2-C-methyl-D-erythritol kinase, gene ispE (YPO2014), UniProt Q8ZEY1, EC 2.7.1.148
  4-CDP-2-C-methyl-D-erythritol + ATP = 4-CDP-2-C-methyl-D-erythritol 2-phosphate + ADP + H(+) [RHEA:18437]
  Function: Catalyzes the phosphorylation of the position 2 hydroxy group of 4-diphosphocytidyl-2C-methyl-D-erythritol.
  Evidence for the pathway: by sequence model
Step 4 of 6: 2-C-methyl-D-erythritol 2,4-cyclodiphosphate synthase, gene ispF (YPO3360), UniProt Q8ZBP7, EC 4.6.1.12
  4-CDP-2-C-methyl-D-erythritol 2-phosphate = 2-C-methyl-D-erythritol 2,4-cyclic diphosphate + CMP [RHEA:23864]
  Cofactors: a divalent metal cation
  Function: Involved in the biosynthesis of isopentenyl diphosphate (IPP) and dimethylallyl diphosphate (DMAPP), two major building blocks of isoprenoid compounds. Catalyzes the conversion of 4-diphosphocytidyl-2-C-methyl-D-erythritol 2-phosphate (CDP-ME2P) to 2-C-methyl-D-erythritol 2,4-cyclodiphosphate (ME-CPP) with a corresponding release of cytidine 5-monophosphate (CMP).
  Evidence for the pathway: by sequence model
Step 5 of 6: 4-hydroxy-3-methylbut-2-en-1-yl diphosphate synthase (flavodoxin), gene ispG (YPO2879), UniProt P58672, EC 1.17.7.3
  (2E)-4-hydroxy-3-methylbut-2-enyl diphosphate + oxidized [flavodoxin] + H2O + 2 H(+) = 2-C-methyl-D-erythritol 2,4-cyclic diphosphate + reduced [flavodoxin] [RHEA:43604]
  Cofactors: [4Fe-4S] cluster
  Function: Converts 2C-methyl-D-erythritol 2,4-cyclodiphosphate (ME-2,4cPP) into 1-hydroxy-2-methyl-2-(E)-butenyl 4-diphosphate.
  Evidence for the pathway: by sequence model
Step 6 of 6: 4-hydroxy-3-methylbut-2-enyl diphosphate reductase, gene ispH (YPO0477), UniProt P58680, EC 1.17.7.4
  isopentenyl diphosphate + 2 oxidized [2Fe-2S]-[ferredoxin] + H2O = (2E)-4-hydroxy-3-methylbut-2-enyl diphosphate + 2 reduced [2Fe-2S]-[ferredoxin] + 2 H(+) [RHEA:24488]
  dimethylallyl diphosphate + 2 oxidized [2Fe-2S]-[ferredoxin] + H2O = (2E)-4-hydroxy-3-methylbut-2-enyl diphosphate + 2 reduced [2Fe-2S]-[ferredoxin] + 2 H(+) [RHEA:24825]
  Cofactors: [4Fe-4S] cluster
  Function: Catalyzes the conversion of 1-hydroxy-2-methyl-2-(E)-butenyl 4-diphosphate (HMBPP) into a mixture of isopentenyl diphosphate (IPP) and dimethylallyl diphosphate (DMAPP). Acts in the terminal step of the DOXP/MEP pathway for isoprenoid precursor biosynthesis.
  Evidence for the pathway: by sequence model
